Organism: Xanthomonas oryzae pv. oryzae (strain KACC10331 / KXO85)

Sub-pathway: L-methionine from S-methyl-5-thio-alpha-D-ribose 1-phosphate
Step 1 of 6: Methylthioribose-1-phosphate isomerase, gene mtnA (XOO2407), UniProt Q5H060, EC 5.3.1.23
  5-(methylsulfanyl)-alpha-D-ribose 1-phosphate = 5-(methylsulfanyl)-D-ribulose 1-phosphate [RHEA:19989]
  Function: Catalyzes the interconversion of methylthioribose-1-phosphate (MTR-1-P) into methylthioribulose-1-phosphate (MTRu-1-P).
  Evidence for the pathway: by sequence model
Step 2 of 6: Methylthioribulose-1-phosphate dehydratase, gene mtnB (XOO2139), UniProt Q5H0X8, EC 4.2.1.109
  5-(methylsulfanyl)-D-ribulose 1-phosphate = 5-methylsulfanyl-2,3-dioxopentyl phosphate + H2O [RHEA:15549]
  Cofactors: Zn(2+)
  Function: Catalyzes the dehydration of methylthioribulose-1-phosphate (MTRu-1-P) into 2,3-diketo-5-methylthiopentyl-1-phosphate (DK-MTP-1-P).
  Evidence for the pathway: by sequence model
Step 3 of 6: Enolase-phosphatase E1, gene mtnC (XOO2137), UniProt Q5H0Y0, EC 3.1.3.77
  5-methylsulfanyl-2,3-dioxopentyl phosphate + H2O = 1,2-dihydroxy-5-(methylsulfanyl)pent-1-en-3-one + phosphate [RHEA:21700]
  Cofactors: Mg(2+)
  Evidence for the pathway: by sequence model
Step 4 of 6: Enolase-phosphatase E1, gene mtnC (XOO2137), UniProt Q5H0Y0, EC 3.1.3.77
  5-methylsulfanyl-2,3-dioxopentyl phosphate + H2O = 1,2-dihydroxy-5-(methylsulfanyl)pent-1-en-3-one + phosphate [RHEA:21700]
  Cofactors: Mg(2+)
  Function: Bifunctional enzyme that catalyzes the enolization of 2,3-diketo-5-methylthiopentyl-1-phosphate (DK-MTP-1-P) into the intermediate 2-hydroxy-3-keto-5-methylthiopentenyl-1-phosphate (HK-MTPenyl-1-P), which is then dephosphorylated to form the acireductone 1,2-dihydroxy-3-keto-5-methylthiopentene (DHK-MTPene).
  Evidence for the pathway: by sequence model
Step 5 of 6: Acireductone dioxygenase, gene mtnD (XOO2138), UniProt Q5H0X9, EC 1.13.11.54, 1.13.11.53
  1,2-dihydroxy-5-(methylsulfanyl)pent-1-en-3-one + O2 = 3-(methylsulfanyl)propanoate + CO + formate + 2 H(+) [RHEA:14161]
  1,2-dihydroxy-5-(methylsulfanyl)pent-1-en-3-one + O2 = 4-methylsulfanyl-2-oxobutanoate + formate + 2 H(+) [RHEA:24504]
  Cofactors: Fe(2+), Ni(2+)
  Function: Catalyzes 2 different reactions between oxygen and the acireductone 1,2-dihydroxy-3-keto-5-methylthiopentene (DHK-MTPene) depending upon the metal bound in the active site. Fe-containing acireductone dioxygenase (Fe-ARD) produces formate and 2-keto-4-methylthiobutyrate (KMTB), the alpha-ketoacid precursor of methionine in the methionine recycle pathway. Ni-containing acireductone dioxygenase (Ni-ARD) produces methylthiopropionate, carbon monoxide and formate, and does not lie on the methionine recycle pathway.
  Evidence for the pathway: by sequence model

Pathway: L-methionine biosynthesis via salvage pathway (amino-acid biosynthesis) in Xanthomonas oryzae pv. oryzae (strain KACC10331 / KXO85).
